MNXR111816: R08261

Reaction: UDP + Codeine-6-glucuronide + H(+) = UDP-alpha-D-glucuronate + codeine
Mass and charge balanced.
Compounds:
- UDP (MNXM1102128; chebi:58223), C9H11N2O12P2, charge -3, SMILES O=C1C=CN([C@@H]2O[C@H](COP(=O)([O-])OP(=O)([O-])[O-])[C@@H](O)[C@H]2O)C(=O)N1
- Codeine-6-glucuronide (MNXM11141; chebi:80580), C24H29NO9, charge 0, SMILES COC1=CC=C2C[C@@H]3[C@@H]4C=C[C@H](O[C@@H]5O[C@H](C(=O)O)[C@@H](O)[C@H](O)[C@H]5O)[C@@H]5OC1=C2[C@]45CCN3C
- H(+) (MNXM1; mnx:PROTON), H, charge 1, SMILES [H+]
- UDP-alpha-D-glucuronate (MNXM1104890; chebi:58052), C15H19N2O18P2, charge -3, SMILES O=C1C=CN([C@@H]2O[C@H](COP(=O)([O-])OP(=O)([O-])O[C@H]3O[C@H](C(=O)[O-])[C@@H](O)[C@H](O)[C@H]3O)[C@@H](O)[C@H]2O)C(=O)N1
- codeine (MNXM729654; chebi:57871), C18H22NO3, charge 1, SMILES COC1=CC=C2C[C@@H]3[C@@H]4C=C[C@H](O)[C@@H]5OC1=C2[C@]45CC[NH+]3C
EC numbers: 2.4.1.17 (glucuronosyltransferase)

The same reaction in each source database:
- KEGG R08261: UDP-glucuronate + Codeine <=> UDP + Codeine-6-glucuronide
- ModelSEED rxn11789 (R08261): UDPglucuronate + Codeine = UDP + Codeine-6-glucuronide
